Type: chemical
Organism: Homo sapiens

Targets:
1. [this chemical] up-regulates AR by chemical activation. Other

Regulator: ENOBOSARM
Identifier: CID:11326715